Caption: Schematic representation of fatty acid oxidation pathway. Fatty acyl-CoAs are transported into the mitochondrial matrix by the carnitine transport system, with CPT1 being a key and rate-limiting component (Reaction A). Once inside the mitochondrial matrix, fatty acyl-CoAs are oxidized in a series of repeated steps that each release acetyl-CoA. The basic outlines of this pathway includes the following: transfer to carnitine to acyl-CoAs by CPT-1; transport of acyl-carnitines through inner mitochondrial membranes; regeneration of acyl-CoA by carnitine acyltransferase II (CPT-2); successive rounds of β-oxidation of fatty acids. Acetyl-CoA then enters the citric acid cycle, where it is oxidized in the same fashion as the acetyl-CoA derived from glycolysis. As acetyl-CoA levels rise, acetyl-CoA carboxylases (ACCs, Reaction B) convert it into malonyl-CoA, first committed intermediated in fatty acid biosynthesis and a potent inhibitor of CPT-1. Key regulators of malonyl-CoA levels include malonyl-CoA decarboxylase (MCD, Reaction C) and fatty acid synthase (FAS, Reaction D).
Paper: Lipid oversupply, selective insulin resistance, and lipotoxicity: Molecular mechanisms. Jose Antonio Chavez, et al. Biochim Biophys Acta. ;1801(3):252-265. PMC2868077, F4
Pathway figure: Schematic representation of fatty acid oxidation pathway
